UMP biosynthesis via salvage pathway in Sodalis glossinidius (strain morsitans)

Class: Pyrimidine metabolism

Sub-pathway: UMP from uracil
Step 1 of 1: Uracil phosphoribosyltransferase, gene upp (SG1731), UniProt Q2NS69, EC 2.4.2.9
  UMP + diphosphate = 5-phospho-alpha-D-ribose 1-diphosphate + uracil [RHEA:13017]
  Cofactors: Mg(2+)
  Regulation: Allosterically activated by GTP.
  Function: Catalyzes the conversion of uracil and 5-phospho-alpha-D-ribose 1-diphosphate (PRPP) to UMP and diphosphate.
  Evidence for the pathway: by sequence model

Sub-pathway: UMP from uridine
Step 1 of 1: Uridine kinase, gene udk (SG0973), UniProt Q2NUC7, EC 2.7.1.48
  uridine + ATP = UMP + ADP + H(+) [RHEA:16825]
  cytidine + ATP = CMP + ADP + H(+) [RHEA:24674]
  Location: Cytoplasm
  Evidence for the pathway: by sequence model
